Bioassay-guided isolation of two antiproliferative metabolites from Pterocarpus indicus Willd. against TGF-Beta-induced prostate stromal cells (WPMY-1) proliferation via PI3K/AKT signaling pathway
Bioassay-guided isolation of two antiproliferative metabolites from Pterocarpus indicus Willd. against TGF-β-induced prostate stromal cells (WPMY-1) proliferation via PI3K/AKT signaling pathway. San Yoon Nwe, et al. Front Pharmacol. 2024;15(NA). PMC11483373, F7

This diagram illustrates the role of PI extract, angolensin, maackiain, and a combination of angolensin and maackiain in regulating the proliferation of prostate stromal cells through PCNA, p53 proteins, and the PI3K/AKT signaling pathway

Possible Homo sapiens genes, matched automatically to the figure's text: PCNA, TGFB1, TGFB2, TGFB3, PIK3CA, PIK3CB, PIK3CD, PIK3CG, PIK3R3, PIK3R4, PIK3R5, PIK3R6, PIK3R1, PIK3R2, AKT1, AKT2, AKT3, TP53, TP63, TP73
